A biochemical reaction

Equation
ATP + Hygromycin B <=> ADP + 4-O-Phosphohygromycin B

Compounds
* ATP (C00002, C10H16N5O13P3)
* ADP (C00008, C10H15N5O10P2)
* Hygromycin B (C01925, C20H37N3O13)
* 4-O-Phosphohygromycin B (C19850, C20H38N3O16P)

Substrate-product pairs
* ATP / ADP (RC00002)
* Hygromycin B / 4-O-Phosphohygromycin B (RC00078)

The reaction described above: ATP:hygromycin-B 4-O-phosphotransferase
KEGG reaction R09729

Enzymes
* hygromycin B 4-O-kinase (EC 2.7.1.163)

Cross-references
* RHEA: 26067
